yhdN-zntR
Escherichia coli K-12 MG1655, RegulonDB 14.5

Location: 3438705-3439509, reverse strand
Promoter sequences: the transcription start is the capital letter

Genes in order:
1. yhdN (b3293): DUF1992 domain-containing protein YhdN
2. zntR (b3292): DNA-binding transcriptional activator ZntR

Transcription units:
- yhdN, zntR, from promoter yhdNp (sigma32), start -37 from yhdN, sequence acgtaaaaaaacccgccccggcgggtttttttatacccgtagtatccccacttatctacaAtagctgtactctttttgttc. Weak evidence, PMID 16818608.
